A KEGG ortholog group

Pathways
* EGFR tyrosine kinase inhibitor resistance (map01521)
* MAPK signaling pathway (map04010)
* ErbB signaling pathway (map04012)
* Ras signaling pathway (map04014)
* Rap1 signaling pathway (map04015)
* Calcium signaling pathway (map04020)
* HIF-1 signaling pathway (map04066)
* FoxO signaling pathway (map04068)
* Phospholipase D signaling pathway (map04072)
* PI3K-Akt signaling pathway (map04151)
* Focal adhesion (map04510)
* Integrin signaling (map04518)
* Gap junction (map04540)
* JAK-STAT signaling pathway (map04630)
* Regulation of actin cytoskeleton (map04810)
* Hepatitis C (map05160)
* Human papillomavirus infection (map05165)
* Pathways in cancer (map05200)
* Chemical carcinogenesis - receptor activation (map05207)
* Chemical carcinogenesis - reactive oxygen species (map05208)
* Colorectal cancer (map05210)
* Pancreatic cancer (map05212)
* Endometrial cancer (map05213)
* Glioma (map05214)
* Prostate cancer (map05215)
* Melanoma (map05218)
* Bladder cancer (map05219)
* Non-small cell lung cancer (map05223)
* Breast cancer (map05224)
* Gastric cancer (map05226)
* Choline metabolism in cancer (map05231)
* PD-L1 expression and PD-1 checkpoint pathway in cancer (map05235)

Diseases
* Colorectal cancer (H00020)
* Hypomagnesemia (H01210)

Functional classification
* KEGG Orthology (KO) > Brite Hierarchies > Protein families: signaling and cellular processes > Cytokines and neuropeptides
* Cytokines and neuropeptides > Cytokines > Growth factors (RTK binding)

The ortholog described above: epidermal growth factor
KEGG ortholog K04357
Symbol: EGF

Genes in model organisms
* Homo sapiens (human): EGF
* Mus musculus (house mouse): Egf
* Rattus norvegicus (rat): Egf
* Danio rerio (zebrafish): egf

Cross-references
* GO: 0005155

References
* Bell GI et al. Human epidermal growth factor precursor: cDNA sequence, expression in vitro and gene organization. Nucleic Acids Res 14:8427-46 (1986) PMID:3491360
* Hermann PM et al. Neurotrophic actions of a novel molluscan epidermal growth factor. J Neurosci 20:6355-64 (2000) doi:10.1523/JNEUROSCI.20-17-06355.2000
